EC 4.2.3.B26: sclarene synthase (BRENDA)
Reaction: (+)-copalyl diphosphate = sclarene + diphosphate
Class: Lyases > Carbon-oxygen lyases > Acting on phosphates
Synonyms: Cyc2, diterpene cyclase-2

Protein in Kitasatospora griseola: cyc2 (Q9AJE3) [Nakano 2010]
Substrates and products in Kitasatospora griseola: (+)-copalyl diphosphate -> sclarene + diphosphate (product: single product, yield about 50%. Cyc2 does not catalyze further cyclization reaction of (+)-copalyl diphosphate) [Nakano 2010]
Metals and ions in Kitasatospora griseola: Mg2+ (presence is essential for enzymic activity) [Nakano 2010]
pH optimum in Kitasatospora griseola: 6.8 [Nakano 2010]; 7.5 (assay at) [Nakano 2010]
pH range in Kitasatospora griseola: 6.8-7.5 [Nakano 2010]
Temperature optimum in Kitasatospora griseola: 30 °C (assay at) [Nakano 2010]; 50 °C [Nakano 2010]
Names used in Kitasatospora griseola: Cyc2 (ambiguous) [Nakano 2010]; diterpene cyclase-2 (ambiguous) [Nakano 2010]

References:
[Nakano 2010] Nakano, C.; Hoshino, T.; Sato, T.; Toyomasu, T.; Dairi, T.; Sassa, T. Substrate specificity of the CYC2 enzyme from Kitasatospora griseola: production of sclarene, biformene and novel bicyclic diterpenes by the enzymatic reactions of labdane- and halimane-type diterpene diphosphates (2010), Tetrahedron Lett., 51, 125-128.